Egln2 (MGI:MGI:1932287)
GO-CAM causal activity model. Organism: Mus musculus.

Annotated activities:
- Egln2 has 2-oxoglutarate-dependent dioxygenase activity [sequence orthology: GO_REF:0000008]